A KEGG ortholog group

[Functional classification]
- KEGG Orthology (KO) > Not Included in Pathway or Brite > Unclassified: metabolism > Amino acid metabolism

This ortholog is ethanolamine utilization protein EutP.
KEGG ortholog K04029
Symbol: eutP

[Genes in model organisms]
- Escherichia coli K-12 MG1655: eutP

[Cross-references]
- COG: COG4917

[References]
- Kofoid E et al. The 17-gene ethanolamine (eut) operon of Salmonella typhimurium encodes five homologues of carboxysome shell proteins. J Bacteriol 181:5317-29 (1999) PMID:10464203
